MNXR109861: 2 5 diketo D gluconate reductase

Reaction: H(+) (MNXM1) + NADPH (MNXM738702) + 2,5-didehydro-D-gluconate (MNXM936) = 2-dehydro-D-gluconate (MNXM582) + NADP(+) (MNXM5)
Mass and charge balanced.
Compounds:
- H(+) (MNXM1; mnx:PROTON), H, charge 1, SMILES [H+]
- NADPH (MNXM738702; chebi:57783), C21H26N7O17P3, charge -4, SMILES NC(=O)C1=CN([C@@H]2O[C@H](COP(=O)([O-])OP(=O)([O-])OC[C@H]3O[C@@H](N4C=NC5=C4N=CN=C5N)[C@H](OP(=O)([O-])[O-])[C@@H]3O)[C@@H](O)[C@H]2O)C=CC1
- 2,5-didehydro-D-gluconate (MNXM936; chebi:11449), C6H7O7, charge -1, SMILES O=C([O-])C(=O)[C@@H](O)[C@H](O)C(=O)CO
- 2-dehydro-D-gluconate (MNXM582; chebi:16808), C6H9O7, charge -1, SMILES O=C([O-])C(=O)[C@@H](O)[C@H](O)[C@H](O)CO
- NADP(+) (MNXM5; chebi:58349), C21H25N7O17P3, charge -3, SMILES NC(=O)C1=CC=C[N+]([C@@H]2O[C@H](COP(=O)([O-])OP(=O)([O-])OC[C@H]3O[C@@H](N4C=NC5=C4N=CN=C5N)[C@H](OP(=O)([O-])[O-])[C@@H]3O)[C@@H](O)[C@H]2O)=C1
EC numbers: 1.1.1.274 (2,5-didehydrogluconate reductase (2-dehydro-D-gluconate-forming))

The same reaction in each source database:
- BiGG DKGLCNR3 (2 5 diketo D gluconate reductase): Nicotinamide adenine dinucleotide phosphate + 2-Dehydro-D-gluconate = 2,5-diketo-D-gluconate + H+ + Nicotinamide adenine dinucleotide phosphate - reduced
- KEGG R05823 (2-dehydro-D-gluconate:NADP+ 2-oxidoreductase): 2-Keto-D-gluconic acid + NADP+ <=> 2,5-Didehydro-D-gluconate + NADPH + H+
- MetaCyc 1.1.1.274-RXN: 2-keto-D-gluconate + NADP+ <=> H+ + NADPH + 2,5-didehydro-D-gluconate
- Rhea 23828: 2-dehydro-D-gluconate + NADP(+) = 2,5-didehydro-D-gluconate + NADPH + H(+)
- ModelSEED rxn04056 (2-dehydro-D-gluconate:NADP+ 2-oxidoreductase; 2,5-didehydrogluconate reductase; 2,5-diketo-D-gluconate reductase; R05823; YqhE reductase): NADP + 2-Dehydro-D-gluconate = NADPH + H+ + 2,5-diketo-D-gluconate
- ModelSEED rxn14298 (2-dehydro-D-gluconate:NADP+ 2-oxidoreductase): NADP + 2-Keto-D-gluconic acid = NADPH + H+ + 2,5-diketo-D-gluconate
